# RplM regulon

Organism: Escherichia coli K-12 MG1655
Source: RegulonDB 14.5
Regulator type: regulator
Targets: 2 genes (0 activated, 2 repressed, 0 both)

Regulated transcription units and genes:
- rplM-rpsI: rplM, 50S ribosomal subunit protein L13; rpsI, 30S ribosomal subunit protein S9
    repressor; strong evidence (inferred from expression pattern; binding of purified proteins). PMID 27381917, 29551268
